Organism: Homo sapiens

Receptors in cell-cell communication lists:
1. SLC29A1 (Equilibrative nucleoside transporter 1): listed by MEBOCOST; metabolite transporter
2. SLC29A2 (Equilibrative nucleoside transporter 2): listed by MEBOCOST; metabolite transporter

Ligand: Cytidine